Relations of Homo sapiens BCL2L1-AS1 in Comparative Toxicogenomics Database, through Pathway Commons

BCL2L1-AS1 is affected by S-(1,2-dichlorovinyl)-L-cysteine [PMID 35811015]; lipopolysaccharide [PMID 35811015].